# (+)-thujan-3-ol:NAD+ oxidoreductase
KEGG reaction R09986

Equation
(+)-Thujan-3-ol + NAD+ <=> (+)-Thujan-3-one + NADH + H+

Compounds
* NAD+ (C00003, C21H28N7O14P2)
* NADH (C00004, C21H29N7O14P2)
* H+ (C00080, H)
* (+)-Thujan-3-one (C20260, C10H16O)
* (+)-Thujan-3-ol (C20261, C10H18O)

Substrate-product pairs
* NAD+ / NADH (RC00001)
* (+)-Thujan-3-one / (+)-Thujan-3-ol (RC00154)

Enzymes
* (+)-thujan-3-ol dehydrogenase (EC 1.1.1.323)

Cross-references
* RHEA: 32346
